Pathway: pentose and glucuronate interconversion
Organism: Escherichia coli (strain SE11)

Class: Carbohydrate metabolism

Member: Altronate oxidoreductase, gene uxaB (ECSE_1611), UniProt B6IAS4, EC 1.1.1.58
  D-altronate + NAD(+) = keto-D-tagaturonate + NADH + H(+) [RHEA:17813]
  Evidence for the pathway: by sequence model
Member: Uronate isomerase, gene uxaC (ECSE_3373), UniProt B6I464, EC 5.3.1.12
  D-glucuronate = D-fructuronate [RHEA:13049]
  aldehydo-D-galacturonate = keto-D-tagaturonate [RHEA:27702]
  Evidence for the pathway: by sequence model
Member: Mannonate dehydratase, gene uxuA (ECSE_4595), UniProt B6I2K2, EC 4.2.1.8
  D-mannonate = 2-dehydro-3-deoxy-D-gluconate + H2O [RHEA:20097]
  Cofactors: Fe(2+), Mn(2+)
  Function: Catalyzes the dehydration of D-mannonate.
  Evidence for the pathway: by sequence model
